RPL16B (SGD:S000005013)
Organism: Saccharomyces cerevisiae S288C
Type: Gene Ontology causal activity model

Annotated activities:
- RPL16B has RNA binding [direct assay: PMID 6337137]
- RPL16B acts in cytoplasmic translation [curator inference: PMID 11983894]
- RPL16B has structural constituent of ribosome [curator inference: PMID 11983894]
Other statements:
- RPL16B (part of cytosolic large ribosomal subunit) [direct assay: PMID 11983894]